Saa3: innate immunity interactions
Curated in InnateDB. Organism: Mus musculus.

- Saa3 interacts with Cebpb (physical association; Saa3 dna). chromatin immunoprecipitation assay, cerebral cortex, PMID 19344698
- Saa3 interacts with Cebpd (physical association; Saa3 dna). chromatin immunoprecipitation array, macrophage, bone marrow, PMID 19270711